MNXR171159: reaction in the MetaNetX namespace

Reaction: a 5'-end 5'-phospho-ribonucleoside-RNA + 2 S-adenosyl-L-methionine = a 5'-end (5'-bismethylphospho)-ribonucleoside-RNA + 2 S-adenosyl-L-homocysteine
Not balanced or not checked.

The same reaction in each source database:
- Rhea 58640: a 5'-end 5'-phospho-ribonucleoside-RNA + 2 S-adenosyl-L-methionine = a 5'-end (5'-bismethylphospho)-ribonucleoside-RNA + 2 S-adenosyl-L-homocysteine
